Pathway figure: Clinical pathway, Cohort II
Paper: Molecular analysis of acute pyelonephritis—excessive innate and attenuated adaptive immunity. Ines Ambite, et al. Life Sci Alliance. 2025 Mar;8(3). PMC11662066, SF3
Candidate Homo sapiens genes, from OCR of the figure and alias matching: VUR, CRP, MCU, AN

Caption: UTI algorithm from Swedish guidelines for children below 2 yr. UTI, urinary tract infection; CRP, C-reactive protein; AP, antero-posterior diameter; DMSA, dimercaptosuccinic acid scintigraphy; MCU, micturating cystourethrogram; VUR, vesicoureteral reflux
